EC 5.1.3.17: heparosan-N-sulfate-glucuronate 5-epimerase

Reaction catalysed:
- [heparosan-N-sulfate](n) = [heparan-N-sulfate](n)
Comments:
- The enzyme acts on D-glucosyluronate residues in N-sulfated heparosan polymers, converting them to L-iduronate, thus modifying the polymer to heparan-N-sulfate.
- The enzyme requires that at least the N-acetylglucosamine residue linked to C-4 of the substrate has been deacetylated and N-sulfated, and activity is highest with fully N-sulfated substrate.
- It does not act on glucuronate residues that are O-sulfated or are adjacent to N-acetylglucosamine residues that are O-sulfated at the 6 position.
- Thus the epimerization from D-glucuronate to L-iduronate occurs after N-sulfation of glucosamine residues but before O-sulfation.
- Not identical with EC 5.1.3.19 or with EC 5.1.3.36.
Class: Isomerases (EC 5.-.-.-) > Racemases and epimerases (EC 5.1.-.-) > Acting on carbohydrates and derivatives (EC 5.1.3.-)
Rhea reactions: [heparosan-N-sulfate](n) = [heparan-N-sulfate](n) (RHEA:20197)
Pathways recorded on its proteins:
- Glycan metabolism; heparan sulfate biosynthesis (5)
- Glycan metabolism; heparin biosynthesis (4)

Swiss-Prot proteins (5 in 5 organisms):
- Bos taurus (Bovine): GLCE (O18756)
- Caenorhabditis elegans: hse-5 (P46555)
- Danio rerio (Zebrafish) (Brachydanio rerio): glceb (F1QR43)
- Homo sapiens (Human): GLCE (O94923)
- Mus musculus (Mouse): Glce (Q9EPS3)
